Possible Homo sapiens genes, matched automatically to the figure's text: SHH, MIR602, MIR608, SUFU, RHOA

Caption: Sonic Hedgehog (SHH) molecule or SHH secreted on extracellular vesicles (EVs) mediated functional improvement of endothelial progenitor cells (EPCs). In vivo, administration of exogenous SHH molecules increased vasculogenic EPCs. Transplantation of enhanced EPCs was beneficial for recovery in myocardial infarction (MI).
Paper: Sonic Hedgehog Signaling Pathway in Endothelial Progenitor Cell Biology for Vascular Medicine. Amankeldi A. Salybekov, et al. Int J Mol Sci. 2018 Oct;19(10):3040. PMC6213474, Figure 2
Pathway figure: Sonic Hedgehog (SHH) molecule or SHH secreted on extracellular vesicles (EVs) mediated functional improvement of endothelial progenitor cells (EPCs)
